Pathway: (R)-mevalonate biosynthesis
Organism: Gossypium hirsutum (Upland cotton) (Gossypium mexicanum)

Class: Metabolic intermediate biosynthesis

Sub-pathway: (R)-mevalonate from acetyl-CoA
Step 3 of 3: 3-hydroxy-3-methylglutaryl-coenzyme A reductase 1, gene HMG1, UniProt O64966, EC 1.1.1.34
  (R)-mevalonate + 2 NADP(+) + CoA = (3S)-3-hydroxy-3-methylglutaryl-CoA + 2 NADPH + 2 H(+) [RHEA:15989]
  Location: Endoplasmic reticulum membrane; Multi-pass membrane protein. Mitochondrion membrane; Multi-pass membrane protein. Plastid membrane; Multi-pass membrane protein
Step 3 of 3: 3-hydroxy-3-methylglutaryl-coenzyme A reductase 2, gene HMG2, UniProt O64967, EC 1.1.1.34
  (R)-mevalonate + 2 NADP(+) + CoA = (3S)-3-hydroxy-3-methylglutaryl-CoA + 2 NADPH + 2 H(+) [RHEA:15989]
  Location: Endoplasmic reticulum membrane; Multi-pass membrane protein. Mitochondrion membrane; Multi-pass membrane protein. Plastid membrane; Multi-pass membrane protein
  Function: Catalyzes the synthesis of mevalonate. The specific precursor of all isoprenoid compounds present in plants.
